Relations of Homo sapiens SLC34A2 in HumanCyc, through Pathway Commons
The pairs below are inferred automatically from reactions and complexes. Any citations are for those, not for the pair itself.

SLC34A2 catalyses a step that follows the step catalysed by ATP1A1 [PMID 2078500, 2430951, 2477373, 2559024, 2838329, 8288239 and 32 more]; ATP1A2 [PMID 2078500, 2430951, 2477373, 2559024, 2838329, 8288239 and 32 more]; ATP1A3 [PMID 2078500, 2430951, 2477373, 2559024, 2838329, 8288239 and 32 more]; ATP1A4 [PMID 2078500, 2430951, 2477373, 2559024, 2838329, 8288239 and 32 more]; ATP1B1 [PMID 2078500, 2430951, 2477373, 2559024, 2838329, 8288239 and 32 more]; ATP1B2 [PMID 2078500, 2430951, 2477373, 2559024, 2838329, 8288239 and 32 more]; ATP1B3 [PMID 2078500, 2430951, 2477373, 2559024, 2838329, 8288239 and 32 more]; FXYD2 [PMID 2078500, 2430951, 2477373, 2559024, 2838329, 8288239 and 25 more]; NKAIN1 [PMID 10610722, 12893629, 20510259]; NKAIN2 [PMID 10610722, 12893629, 20510259]; NKAIN3 [PMID 10610722, 12893629, 20510259]; NKAIN4 [PMID 10610722, 12893629, 20510259]; SLC24A2 [PMID 8815811, 9478004, 10484410, 10610722, 10662833, 11294880 and 7 more]; SLC24A3 [PMID 8815811, 9478004, 10484410, 10610722, 10662833, 11294880 and 7 more]; SLC24A4 [PMID 10610722, 12893629, 20510259]; SLC24A5 [PMID 10610722, 12893629, 20510259]; SLC8A1 [PMID 10610722, 12893629, 20510259]; SLC8A2 [PMID 2484986, 8815811, 10610722, 12406570, 12750889, 12759754 and 3 more].
SLC34A2 catalyses a step that precedes the step catalysed by ATP1A1 [PMID 2078500, 2430951, 2477373, 2559024, 2838329, 8288239 and 29 more]; ATP1A2 [PMID 2078500, 2430951, 2477373, 2559024, 2838329, 8288239 and 29 more]; ATP1A3 [PMID 2078500, 2430951, 2477373, 2559024, 2838329, 8288239 and 29 more]; ATP1A4 [PMID 2078500, 2430951, 2477373, 2559024, 2838329, 8288239 and 29 more]; ATP1B1 [PMID 2078500, 2430951, 2477373, 2559024, 2838329, 8288239 and 29 more]; ATP1B2 [PMID 2078500, 2430951, 2477373, 2559024, 2838329, 8288239 and 29 more]; ATP1B3 [PMID 2078500, 2430951, 2477373, 2559024, 2838329, 8288239 and 29 more]; FXYD2 [PMID 2078500, 2430951, 2477373, 2559024, 2838329, 8288239 and 22 more]; NKAIN1 [PMID 10610722, 12893629, 20510259]; NKAIN2 [PMID 10610722, 12893629, 20510259]; NKAIN3 [PMID 10610722, 12893629, 20510259]; NKAIN4 [PMID 10610722, 12893629, 20510259]; SLC24A2 [PMID 8815811, 9478004, 10484410, 10610722, 10662833, 11294880 and 7 more]; SLC24A3 [PMID 8815811, 9478004, 10484410, 10610722, 10662833, 11294880 and 7 more]; SLC24A4 [PMID 10610722, 12893629, 20510259]; SLC24A5 [PMID 2078500, 8288239, 8302848, 8327470, 10198426, 10329428 and 12 more]; SLC8A1 [PMID 10610722, 12893629, 20510259]; SLC8A2 [PMID 2484986, 8815811, 10610722, 12406570, 12750889, 12759754 and 3 more].